ketone oxidation

Organism: Mus musculus
Source: MouseCyc (gene list; steps from MetaCyc)

Identifier: PWY3FA-1022

Genes (7): Bdh2, Bdh1, Oxct2a, Oxct1, Oxct2b, Acat1, Acat2
